C1c-C1c:*-*:C1a+C6a+O1a-C1a+C6a+O1a
KEGG reaction class RC00519 (atom-type changes at the reaction centre, the different atoms and the matched atoms)

[Substrate-product pairs]
  (S)-Lactate / (R)-Lactate

[Reactions]
  (S)-Lactate <=> (R)-Lactate (R01450)

[Pathways]
  Pyruvate metabolism (rn00620)
  Metabolic pathways (rn01100)

[Orthologs]
  lactate racemase [EC:5.1.2.1] (K22373)
